MNXR203486: reaction in the MetaNetX namespace

Reaction: (Z)-2-aminoethene-1-sulfonate + H(+) = (Z)-2-aminoethene-1-SO-thioperoxol + O2
Mass and charge balanced.

The same reaction in each source database:
- Rhea 82019: (Z)-2-aminoethene-1-SO-thioperoxol + O2 = (Z)-2-aminoethene-1-sulfonate + H(+)
